MNXR135407: 1,4-alpha-D-Glucan:1,4-alpha-D-glucan 4-alpha-D-glycosyltransferase

Reaction: 5 D-maltose + H2O = 5 D-glucose + Amylose
Not balanced or not checked.
EC numbers: 2.4.1.25 (4-alpha-glucanotransferase)

The same reaction in each source database:
- ModelSEED rxn06881 (1,4-alpha-D-Glucan:1,4-alpha-D-glucan 4-alpha-D-glycosyltransferase): 5 D-Glucose + Amylose = H2O + 5 Maltose
